SMARCD2: pathway-derived functional interactions
Reactome functional interaction network. Organism: Homo sapiens.

- SMARCD2 acts on [catalysis, same complex, shared input] TCF7L1, TCF7L2.
- SMARCD2 acts on [catalysis] AXIN1, CCND1, EN1, EN2, H3-3A, H3C1, H3C15, H4C1, MMP7, MYC, MYCL, MYCN, PPARD, TBXT.
- SMARCD2 is acted on by [expression control] JUND, NR3C1, RFX5, SP1.
- SMARCD2 is functionally linked, without direction, to [same complex, shared input] ACTB, ACTL6A, ARID2, BCL7A, BCL7B, BCL7C, BCL9, BICRA, BICRAL, BRD7, BRD9, C19ORF84, CHD3, CHD4, CREBBP, CTNNB1, DNMT3A, DNMT3L, EP300, HDAC1, HDAC2, LEF1, MBD3, MITF, MTA1, MTA2, MTA3, PBRM1, PHF10, PIWIL4, PYGO1, PYGO2, RBBP4, RBBP7, SMAD1, SMAD4, SMARCA2, SMARCA4, SMARCB1, SMARCC1, SMARCC2, SMARCE1, SPOCD1, SS18, SS18L1.
- SMARCD2 is functionally linked, without direction, to [same complex] ARID1A, ARID1B, DPF1, DPF2, DPF3.
- SMARCD2 is functionally linked, without direction, to [same reaction] IRF4, USF1.